Organisms with evidence: Arabidopsis thaliana, Catharanthus roseus, Chrysosplenium americanum, Eustoma grandiflorum, Flaveria bidentis, Flaveria chlorifolia, Medicago sativa, Petunia x hybrida, Pisum sativum, Pueraria montana, Sesbania rostrata, Vigna radiata
Source: PlantCyc 17.0

Reactions in order (part 1 of 6):
1. (+)-taxifolin + 2-oxoglutarate + dioxygen => quercetin + succinate + CO2 + H2O (EC 1.14.20.6)
   enzyme: quercetin synthase [Ginkgo biloba], encoded by ANS/FLS; evidence: PMID 18779661. Note: The cDNA encoding the 2-oxoglutarate-iron dependent anthocyanidin synthase (ANS) converting the colorless (2R,3S,4S)-leucocyanidin into the colored cyanidin was identified in Ginkgo biloba. The protein was recombinant expressed in E. coli and its biochemical properties determined in vitro. It could be demonstrated that the anthocyanidin synthase was a bifunctional protein also accepting the dihydroflavonol (+)-taxifolin yielding quercetin, hence acting as a flavonol synthase (FLS). The ANS/FLS was expressed in most tissues of Ginkgo biloba except for stems and roots and coincided with the accumulation pattern of anthocyanins in this plant. The highest expression was found in mature fruits, stamens and ovules indicating the involvement of ANS/FLS in the anthocyanidin and flavonol biosynthetic pathways. It could be shown that abiotic stress such as cold, UV-B, sucrose, 2-chloroethylphosphonate, salicylate and 2-cis-abscisate strongly induced ANS in all tissues of Ginkgo. The induction of ANS/FLS in response to cold and UV-B could be explained by the presence of a light-responsive element in the up-stream region of the protein. The ANS/FLS protein possessed all four domains (two binding, one folding and one active site) typical for plant dioxygenases such as anthocyanidin synthase, flavonol synthase, flavanone 3-β-hydroxylase and flavone synthase.
   enzyme: flavonol synthase [Arabidopsis thaliana], encoded by FLS (AT5G08640); evidence: PMID 9112784, 12126705. Note: The gene encoding the flavonol synthase (FLS) involved in flavonoid biosynthesis was identified in Arabidopsis thaliana. The enzyme was recombinant expressed in E. coli and characterized. The purified enzyme catalyzed the formation of quercetin and kaempferol from its corresponding dihydroflavonol precursors.
   enzyme: quercetin synthase [Citrus unshiu], encoded by FLS; evidence: PMID 12180990, 12620339. Note: The cDNA encoding a bifunctional flavonol synthase/flavanone 3-dioxygenase (FLS) in Citrus unshiu was identified, cloned and recombinantly expressed in E. coli. The recombinant expressed protein was biochemically characterized and shown to belong to the 2-oxoglutarate-dependent dioxygenases (2-ODD). Two amino acid residues (Gly68, Gly261), probably involved in the correct folding of the protein, are highly conserved in all 2-ODD's and shown to be irreplaceable for enzyme activity in the Citrus FLS by site-directed mutagenesis. The recombinant protein acting as flavonol synthase (FLS) was able to catalyze the desaturation of both (+)-dihydrokaempferol and (+)-taxifolin to yield kaempferol and quercetin, respectively. In addition, FLS was shown to have a second enzymatic activity of flavanone 3-dioxygenase and was able to carry out the catalysis of the flavanones (2S)-naringenin and its unusual isomer (2R)-naringenin to form (+)-dihydrokaempferol and (-)-dihydrokaempferol, respectively.
   enzyme: flavonol synthase [Equisetum arvense], encoded by FLS; evidence: PMID 21353683. Note: Enzyme extract from infertile shoots of E. arvense was gel filtered and the fraction was radioactively labelled for flavonoid products. The enzyme fractions were then analyzed on TLC and autoradiography followed by biochemical characterization. The addition of Fe2+, 2 oxolgutarate and ascorbate to the labelled naringenin produced the dihydrokaempferol indicating the presence of flavanone 3β-hydrolase (FHT), this is followed by desaturation to form kaempferol catalyzed by the enzyme flavonol synthase (FLS) which also catalyzes the formation of quercetin.
   enzyme: taxifolin 2-oxoglutarate-dependent dioxygenase [Fagopyrum tataricum], encoded by FLS1; evidence: PMID 22563787. Note: The gene encoding the flavonol synthase, i.e. taxifolin 2-oxoglutarate-dependent dioxygenase (FLS1) was identified in Fagopyrum tataricum, cloned and recombinantly expressed and characterized in Escherichia coli. The protein was purified to homogeneity and shown to catalyze the 2-oxoglutarate dependent oxygenation of (+)-taxifolin to form quercetin and (+)-dihydrokaempferol to yield kaempferol. The results indicated (+)-taxifolin as the primary substrate for the taxifolin 2-oxoglutarate-dependent dioxygenase. A 3D structure modeled after an anthocyanidin synthase from Arabidopsis thaliana revealed typical 2-oxoglutarate-dependent dioxygenase (2-ODD) domains containing the conserved iron-binding and 2-oxoglutarate-binding sites. Generally, FLS1 was rich in random coils and α-helices and a nine-residue α-helix present at the N-terminus of FLS1 was proposed to contribute to protein conformation and catalytic activity. FLS1 was found to be expressed in an organ-specific manner. Although present in all organs investigated FLS1 was highly expressed in leaves and flowers, to a lower extend in stems and the least expressed in flower buds and immature seeds. These expression patterns coincide with the developmental accumulation of rutin and other flavonoids indicating the involvement of FLS1 in rutin biosynthesis in tartary buckwheat.
2. quercetin + UDP-α-D-glucose => UDP + quercetin-3-O-β-D-glucoside + H+ (EC 2.4.1.91)
   enzyme: flavonol 3-O-glucosyltransferase [Lotus japonicus], encoded by LjContig00222g0010297, Lj3g0021326, LjContig00155g0000309, LjContig00155g0013494, Lj4g0025345, Lj1g0007161, LjContig00155g0015810, Lj4g0004361, Lj6g0021042, LjContig00155g0015949, Lj1g0010913, Lj4g0013360, LjContig00155g0014724, LjContig00155g0003088, Lj2g0010208, Lj5g0002064
   enzyme: Glyma.02G104600 [Glycine max], encoded by Glyma.02G104600
   enzyme: Glyma.02G105300 [Glycine max], encoded by Glyma.02G105300
   enzyme: quercetin 3-O-glucosyltransferase [Arabidopsis thaliana], encoded by UGT73B4 (AT2G15490), UGT71D1 (AT2G29730), UGT73B3 (AT4G34131), UGT89B1 (AT1G73880), UGT76E2 (AT5G59590), UGT76E1 (AT5G59580), UGT71C3 (AT1G07260), UGT71C4 (AT1G07250), UGT88A1 (AT3G16520), UGT71B5 (AT4G15280), UGT72B3 (AT1G01420), UGT76E12 (AT3G46660), UGT78D3 (AT5G17030), UGT76E11 (AT3G46670), UGT71B8 (AT3G21800), UGT73B5 (AT2G15480), UGT71C5 (AT1G07240), UGT71C2 (AT2G29740)
   enzyme: quercetin-3-O-glucosyltransferase [Allium cepa], encoded by UGT73G1; evidence: PMID 14568073. Note: A flavonol glucosyltransferase was isolated from the epidermis of yellow onions (Allium cepa) recombinantly expressed in Escherichia coli and biochemically characterized with regard to molecular function and catalytic properties. The quercetin-O-glucosyltransferase (UGT73G1) catalyzed the transglucosylation of a wider spectrum of flavonoids but expressing high regiospecificity towards the positions C-3 (C-ring), C-7 (A-ring) and C-4' (B-ring) forming mono- and diglucosides in the process. Within the scope of compounds tested and using quercetin as substrate the monoglucosides quercetin 4'-O-glucoside, quercetin-3-glucoside and quercetin 7-O-glucoside were formed together with the diglucosides quercetin 3,4'-O-diglucoside and quercetin 3,7-O-diglucoside. Quercetin-3-O-glucoside and quercetin 3,4'-O-diglucoside were the main products indicating the involvement of UGT73G1 in the biosynthesis of the predominant flavonol glucosides which occur in onion. The molecular weight of the protein determined by SDS-PAGE was between 52 and 54 kDa but was not further specified. When the recombinant UGT73G1 was incubated with quercetin-3-glucoside the main product was quercetin 3,4'-O-diglucoside and the minor product quercetin 3,7-O-diglucoside indicating that quercetin-3-glucoside is the major intermediate for the biosynthesis of both diglucosides.
   enzyme: Glyma.12G058302 [Glycine max], encoded by Glyma.12G058302
   enzyme: Glyma.06G206700 [Glycine max], encoded by Glyma.06G206700
   enzyme: Glyma.11G134300 [Glycine max], encoded by Glyma.11G134300
   enzyme: quercetin 3-O-glucosyltransferase [Fagopyrum esculentum], gene not recorded (protein flavonoid 3-O-glucosyltransferase). Note: The formation of quercetin-3-glucoside from quercetin is catalyzed by the quercetin 3-O-glucosyltransferase which has been isolated from cotyledons of Fagopyrum esculentum (buckwheat). The enzyme was purified to homogeneity and characterized with regard to molecular function and catalytic properties. Quercetin 3-O-glucosyltransferase of buckwheat was very specific towards quercetin and UDP-α-D-glucose but also accepted with low efficiency kaempferol (15.2%) and apigenin (14.9%). The disproportional distribution of rutin in the leaves (very high in upper epidermis and lower in mesophyll and lower epidermis) versus the more consistent activity of quercetin 3-O-glucosyltransferase among all tissues of the leaves indicates that the enzyme functions in the precursor production of quercetin-3-glucoside for rutin biosynthesis especially in the upper epidermis. The quercetin 3-O-glucosyltransferase (Q-3-O-GT) activity mirrored the rutin accumulation observed in the various developmental phases during cotyledon growth. The activity of Q-3-O-GT rose with rutin accumulation and quickly decreased after rutin reached its peak emphasizing its role in rutin biosynthesis
   enzyme: quercetin 3-O-glucosyltransferase [Dimorphandra mollis], gene not recorded (protein flavonoid 3-O-glucosyltransferase). Note: Quercetin 3-O-glucosyltransferase, the enzyme catalyzing the 3-O-glucosylation of quercetin to yield quercetin-3-glucoside was isolated and partially purified from leaves of Dimorphandra mollis (fava d'anta or faveiro), a tree which belongs in the Fabaceae family and grows in the Brazilian savannah (cerrado). Under salt, drought or flood stress the concentration of quercetin, quercetin-3-glucoside and rutin increased along with the corresponding enzyme activities, i.e. quercetin 3-O-glucosyltransferase which was twice as high under flood stress compared to the control.
   enzyme: quercetin 3-O-glucosyltransferase [Rosa hybrid cultivar], encoded by UF3GT2. Note: A cDNA library derived from young, colored leaves of Rosa hybrid cultivar was employed to identify potential flavonol 3-O-glucosyltransferases using UF3GT fragments from Gentiana as a template. The resulting cDNA was recombinantly expressed in yeast and studied with regard to molecular function and biochemical properties. The recombinant flavonol 3-O-glucosyltransferase (UF3GT2) demonstrated a strict substrate affinity towards flavonol aglycones such as quercetin (100% relative activity), myricetin (43%) and kaempferol (42%) and did not glucosylate anthocyanins. The formed 3-O-glucosides, i.e. quercetin-3-glucoside, kaempferol-3-glucoside and myricetin 3-O-glucoside have been found in various rose cultivars. UF3GT2 transcripts were found especially at stage 3 of flower development (sepals open and petals are pink) and were co-expressed along with flavonol synthase indicating their involvement in flower pigmentation processes. Phylogenetic analysis also pointed towards an early gene duplication from UF3GT1 (anthocyanidin 3-O-glucosyltransferase; Rosa hybrid cultivar) before speciation.
   enzyme: quercetin 3-O-glucosyltransferase [Citrus x paradisi], encoded by F3OGT; inhibited by Fe2+, tetranitromethane, 2,4-dinitrobenzenesulfonyl chloride, diacetyl, 5,5'-dithio-bis-2-nitrobenzoate, 1-fluoro-2,4-dinitrobenzene, UDP (allosteric), Zn2+, Cu2+, N-bromosuccinimide, diethylpyrocarbonate; evidence: PMID 19733370. Note: A flavonol glucosyltransferase in Citrus paradise was identified and cloned using primers of a homologue glucosyltransferase from Citrus sinensis. The cDNA was expressed in Escherichia coli and shown to encode a flavonol 3-O-glucosyltransferase (F3OGT) with affinity towards the flavonol aglycones quercetin, kaempferol and myricetin catalyzing the formation of the corresponding 3-O-glucosides, i.e. quercetin-3-glucoside, kaempferol-3-glucoside and myricetin 3-O-glucoside. All other tested substrates, i.e. flavanone, dihydroflavonols, flavone, isoflavone and anthocyanidine were not accepted. The flavonol 3-O-glucosyltransferase regiospecifically glucosylated the flavonol 3-O position of ring C but was shown to depend in enzyme activity on the hydroxylation pattern of the B-ring. O-methylated flavonols (B-ring) were not accepted at all and the hydroxyl 3',4'-position (quercetin) was favored over both 4' (kaempferol) and 3',4',5'-position (myricetin). Quercetin was preferred under non-limiting substrate conditions whereas the enzyme exhibited the highest enzyme efficiency (Kcat/Km) towards kaempferol indicating a more efficient substrate binding at the active site than the other tested flavonols. Using inhibitors which are known to modify certain amino acids the importance of cysteine, histidine, arginine, tryptophan, and tyrosine residues for enzymatic activity was emphasized.
   enzyme: Glyma.02G104800 [Glycine max], encoded by Glyma.02G104800
   enzyme: UDP-glucose:quercetin 3-O-beta-D-glucosyltransferase [Citrus x paradisi], encoded by FGT; evidence: PMID 19733370. Note: A cDNA clone was isolated from Citrus x paradisi. The cDNA encoded a protein that is 96% homologous to C.sinensis FGT. The enzyme catalyzed the glycosylation of flavonol aglycones a quercetin, kaempferol and myricetin. This enzyme does not glucosylate the anthocyanadin, cyanidin unlike many FGT's isolated from other species.
   enzyme: Glyma.03G187600 [Glycine max], encoded by Glyma.03G187600
   enzyme: Glyma.U031524 [Glycine max], encoded by Glyma.U031524
   enzyme: Glyma.14G046500 [Glycine max], encoded by Glyma.14G046500
   enzyme: Glyma.01G067100 [Glycine max], encoded by Glyma.01G067100
   enzyme: quercetin 3-O-glucosyltransferase [Arabidopsis thaliana], encoded by UGT78D2 (AT5G17050); evidence: PMID 15807784, 17277900. Note: The At5g17050 gene has been found to encode a flavonoid 3-O-glucosyltransferase in Arabidopsis thaliana introducing a glucose group to the 3-position of the flavonoid C-ring. The gene was induced in response to plants overexpressing the PAP1 gene encoding an MYB transcription factor. Homozygote mutants bearing T-DNA insertions of the gene did not produce the protein and were found to contain significantly less anthocyanins than the wild type. The molecular function was confirmed by expressing recombinant proteins in E. coli. The enzyme accepted both anthocyanidins (cyanidin, pelargonidin and delphinidin) and flavonols (kaempferol, quercetin and myricetin) and converted them to the corresponding 3-O-glucosides. The enzyme also accepted flavonoids which have not been found in Arabidopsis (delphinidin, myricetin). The molecular function of At5g17050 as flavonoid/anthocyanin 3-O-glucosyltransferase was confirmed using the anthocyaninless1 (anl1) mutant of Arabidopsis which showed a dramatic loss of glucosylated anthocyanin. The gene At5g17050 was expressed in all tissues investigated such as rosette leaves, stems, flower buds and roots.
   enzyme: flavonol 3-O-glucosyltransferase [Arabidopsis thaliana], encoded by UGT73B2 (AT4G34135); evidence: PMID 14697269. Note: The cDNA encoding a flavonol 3-O-glucosyltransferase (AtGT-1) was isolated from Arabidopsis thaliana. Its molecular function of attaching glucose to the 3-O-position of the C-ring was confirmed as recombinant protein expressed in E. coli. However, although the enzyme preferred to glucosylate the 3-O-position of flavonols such as kaempferol, quercetin and isorhamnetin, flavonoids missing the 3-hydroxyl group such as the flavanones eriodictyol and naringenin or the flavones luteolin and apigenin were glucosylated with high efficiency at the 7-O-position of the A-ring. In contrary to the reported substrate specificity of this enzyme another author reported the characterization of an enzyme encoded by the same locus (At4g34135) that has been specific for the 7-O-position (A-ring) of flavonols, flavanones and flavones but also had a lower affinity to glucosylate the 3-O-position (C-ring) of kaempferol and quercetin, eventually also forming the flavonol 3,5-diglucosides. The reversed position preference of the two reported enzymes originating from the same locus remains to be validated but may reflect the low substrate specificity of that glucosyltransferase (UGT73B2). Additional information: The Arabidopsis locus At4g34135 consists of two splice variants (At4g34135.1 and At4g34135.2)
   enzyme: quercetin 3-O-glucosyltransferase [Arabidopsis thaliana], encoded by UGT73C6 (AT2G36790); evidence: PMID 12900416. Note: Using a functional genomics approach to identify candidate genes in mutant lines of Arabidopsis lacking the commonly found flavonol-3-O-rhamnoside-7-O-rhamnosides, the cDNA encoding UDP-glucose:flavonol-3-O-glycoside-7-O-glucosyltransferase (UGT73C6) was isolated from Arabidopsis thaliana. Its molecular function of attaching a glucosyl residue to the 7-O-position of the flavonols kaempferol, quercetin and their 3-O-glycoside derivatives was confirmed by expressing and characterizing the recombinant protein in E. coli. UGT73C6 expressed a 10 time higher specific activity towards kaempferol/quercetin 3-O-rhamnoside in comparison to the corresponding aglycones. The glycosylation pattern obtained from UGT78D1 mutants and the preference of the 7-O-glucosyltransferase (UGT73C6) for glycosides indicates that the 7-O-glucosylation is the second step in forming the predominant flavonol diglycosides (flavonol 3-O-rhamnoside-7-O-rhamnoside, flavonol 3-O-rhamnoside-7-O-glucoside) present in Arabidopsis.
   enzyme: quercetin 3-O-glucosyltransferase [Pisum sativum], gene not recorded; inhibited by UDP (allosteric); evidence: PMID 160697, 6462109. Note: Glucosyltransferases involved in the production of flavonol triglucoside have been identified in crude enzyme extracts from Pisum sativum seedlings. It could be shown that three different glucosyltransferases are involved in the sequential glucosylation of flavonol aglycones such as kaempferol, quercetin and myrecitin. The partially purified kaempferol 3-O-glucosyltransferase accepted only flavonol aglycones forming the corresponding flavonol 3-O-monoglucoside but was unable to glucosylate resultant mono- or diglucoside. Although the enzyme could use TDP-glucose, UDP-glucose was the preferred donor with a threefold higher rate of glucose incorporation.
   enzyme: Glyma.02G104700 [Glycine max], encoded by Glyma.02G104700
   enzyme: Glyma.09G128400 [Glycine max], encoded by Glyma.09G128400
   enzyme: quercetin-3-O-glucosyltransferase [Allium cepa], gene not recorded. Note: Enzyme activity of quercetin-3-O-glucosyltransferase catalyzing the formation of quercetin-3-glucoside from quercetin was found in crude extracts from onion bulks of various onion cultivars (cv) and characterized with regard to molecular and catalytic properties. Quercetin-3-O-glucoside was only a minor flavonol component of onions with an average of 0.8 mg/100 g fresh weight. The red onion had about 4.5 times that amount while the white cultivar contained only traces of that flavonol. Despite this finding, quercetin-3-O-glucosyltransferase activity (~1.2 nmol x mg protein^-1 x min^-1) was also found in white onion cultivars. The quercetin-3-O-glucosyltransferase of the yellow cultivar Sapporoki was used to specify its activity across the onion bulk. From outer scale 3 (3.83 nmol x mg protein^-1 x min^-1) to inner scale 6 (3.02 nmol x mg protein^-1 x min^-1) the glucosyltransferase activity was higher than in the first two outer scales (1.16 and 2.13 nmol x mg protein^-1 x min^-1, respectively) indicating an ongoing biosynthesis of quercetin-3-glucoside towards the center of the bulb.
   enzyme: quercetin 3-O-glucosyltransferase [Arabidopsis thaliana], encoded by UGT78D1 (AT1G30530); evidence: PMID 12900416. Note: Using a functional genomics approach to identify candidate genes in mutant lines of Arabidopsis lacking the commonly found flavonol-3-O-rhamnoside-7-O-rhamnosides, the cDNA encoding UDP-rhamnose:flavonol-3-O-rhamnosyltransferase (UGT78D1) was isolated from Arabidopsis thaliana. Its molecular function of attaching a rhamnosyl residue to the 3-O-position of the flavonols kaempferol and quercetin was confirmed by expressing and characterizing the recombinant protein in E. coli. The glycosylation pattern obtained from UGT78D1 mutants and the preference of the 7-O-glucosyltransferase (UGT73C6) for glycosides rather than flavonol aglycons indicates that the 3-O-rhamnosylation is the first step in forming the predominant flavonol diglycosides (flavonol 3-O-rhamnoside-7-O-rhamnoside, flavonol 3-O-rhamnoside-7-O-glucoside) present in Arabidopsis.
   enzyme: quercetin 3-O-glucosyltransferase [Arabidopsis thaliana], encoded by UGT73B1 (AT4G34138). Note: The Arabidopsis thaliana UGT73B1 gene was shown to encode a protein with glucosyltransferase activity. The enzyme was expressed in E. coli as a GST-fusion protein. The purified protein was assayed for its substrate specificity: the enzyme was shown to catalyze the glucosylation of the naturally-occuring 2-cis-abscisate, as well as its 'unnatural' counterpart (-)-ABA.
   enzyme: Glyma.16G176000 [Glycine max], encoded by Glyma.16G176000
   enzyme: quercetin 3-O-glucosyltransferase [Arabidopsis thaliana], encoded by UGT71B1 (AT3G21750); evidence: PMID 11641410. Note: UGT71B1 is a glucosyltransferase that can attach glucose to a number of hydroxylated phenolic compounds as well as quercetins [PMID 15352060] in vitro. To date, the subcellular location of this protein has not been identified and its biological role has not been established in vivo. Nevertheless, its in vitro ability to target gentisate, a derivative of salicylate, as well quercetin indicates that it could potentially play a role in plant defense [PMID 11641410, 15352060].
3. quercetin-3-O-β-D-glucoside + UDP-β-L-rhamnose => rutin + UDP + H+ (EC 2.4.1.159)
   enzyme: flavonol-3-O-glucoside L-rhamnosyltransferase [Vigna radiata], gene not recorded; evidence: PMID 13864833, 1898019, 14084592. Note: The enzyme catalyzing the transfer of L-rhamnose to quercetin 3-O-glucoside to form rutin has been partially purified from leaves of mung bean (Phaseolus aureus). The enzyme, flavonol-3-O-glucoside L-rhamnosyltransferase specifically transfers L-rhamnose to the 6-position of the glucose attached to the 3-position of ring C. It has been shown that UDP-L-rhamnose was a more effective donor for L-rhamnose than its dTDP derivative.

This is the pathway superpathway of flavones and derivatives biosynthesis (part 1 of 6)

Identifier: PWY-6266
Sub-pathways: rutin biosynthesis; quercetin glycoside biosynthesis (Arabidopsis); methylquercetin biosynthesis; quercetin sulfate biosynthesis; kaempferol glycoside biosynthesis (Arabidopsis); kaempferol triglucoside biosynthesis; syringetin biosynthesis; flavonol biosynthesis
Expected taxonomic range: Viridiplantae
